24(S),25-Epoxycholesterol (cpd11280) in ModelSEED biochemistry

formula C27H44O2, charge 0, mass 400.0; SMILES C[C@H](CC[C@@H]1OC1(C)C)[C@H]1CC[C@H]2[C@@H]3CC=C4C[C@@H](O)CC[C@]4(C)[C@H]3CC[C@]12C; InChIKey OSENKJZWYQXHBN-XVYZBDJZSA-N

Synonyms: (24S)-24,25-epoxycholest-5-en-3beta-ol; (24S)-24,25-epoxycholesterol; (24S)-25-epoxycholesterol; (3beta,24S)-24,25-epoxycholest-5-en-3-ol; 24(S),25-EC; 24,25-epoxy-cholesterol; 24S,25-epoxy-cholest-5-en-3beta-ol; 24S,25-epoxy-cholesterol

KEGG C15632; ChEBI 41633

Formed in:
- O2 + Desmosterol + reduced [NADPH--hemoprotein reductase] <=> H2O + H+ + 24(S),25-Epoxycholesterol + oxidized [NADPH--hemoprotein reductase] (rxn53453)
Consumed in:
- O2 + 24(S),25-Epoxycholesterol + reduced [NADPH--hemoprotein reductase] <=> H2O + H+ + (24S,25)-epoxy-7alpha-hydroxycholesterol + oxidized [NADPH--hemoprotein reductase] (rxn52289)